A compound (part 1 of 2)

## Properties
- Formula: H3PO4
- Exact mass: 97.9769
- Mol weight: 98.00

## Reactions
- 16 ATP + 16 H2O + 8 Reduced ferredoxin <=> 8 e- + 16 this compound + 16 ADP + 8 Oxidized ferredoxin (R00002, EC 1.18.6.1)
- Diphosphate + H2O <=> 2 this compound (R00004, EC 3.6.1.1)
- Phosphorylase a + 4 H2O <=> 2 Phosphorylase b + 4 this compound (R00077, EC 3.1.3.17)
- ATP + 2 H2O <=> AMP + 2 this compound (R00085, EC 3.6.1.5)
- ATP + H2O <=> ADP + this compound (R00086, EC 3.6.1.15, 3.6.1.5)
- NADP+ + H2O <=> this compound + NAD+ (R00118, EC 3.1.3.108, 3.1.3.-)
- ADP + H2O <=> AMP + this compound (R00122, EC 3.6.1.5)
- ADP + ATP <=> this compound + P1,P4-Bis(5'-adenosyl)tetraphosphate (R00126, EC 2.7.7.53)
- Adenosine tetraphosphate + H2O <=> ATP + this compound (R00128, EC 3.6.1.14)
- ATP + (6S)-6beta-Hydroxy-1,4,5,6-tetrahydronicotinamide-adenine dinucleotide <=> ADP + this compound + NADH (R00129, EC 4.2.1.93)
- Triphosphate + H2O <=> Diphosphate + this compound (R00138, EC 3.6.1.25)
- 2 ATP + Ammonia + CO2 + H2O <=> 2 ADP + this compound + Carbamoyl phosphate (R00149, EC 6.3.4.16)
- UDP + H2O <=> UMP + this compound (R00155, EC 3.6.1.5, 3.6.1.6)
- UTP + H2O <=> UDP + this compound (R00159, EC 3.6.1.39, 3.6.1.5)
- Phosphoprotein + H2O <=> Protein + this compound (R00164, EC 3.1.3.16)
- Pyridoxal phosphate + H2O <=> Pyridoxal + this compound (R00173, EC 3.1.3.74)
- this compound + Diphosphate + S-Adenosyl-L-methionine <=> ATP + L-Methionine + H2O (R00177, EC 2.5.1.6)
- AMP + H2O <=> Adenosine + this compound (R00183, EC 3.1.3.5)
- Adenosine 3',5'-bisphosphate + H2O <=> AMP + this compound (R00188, EC 3.1.3.7, 3.1.3.97)
- ATP + Pyruvate + H2O <=> AMP + Phosphoenolpyruvate + this compound (R00199, EC 2.7.9.2)
- ATP + Pyruvate + this compound <=> AMP + Phosphoenolpyruvate + Diphosphate (R00206, EC 2.7.9.1)
- Pyruvate + this compound + Oxygen <=> Acetyl phosphate + Hydrogen peroxide + CO2 (R00207, EC 1.2.3.3)
- Phosphoenolpyruvate + H2O <=> Pyruvate + this compound (R00208, EC 3.1.3.60)
- ATP + Acetate + CoA <=> ADP + Acetyl-CoA + this compound (R00229, EC 6.2.1.13)
- Acetyl-CoA + this compound <=> CoA + Acetyl phosphate (R00230, EC 2.3.1.8)
- ATP + 5-Oxoproline + 2 H2O <=> ADP + this compound + L-Glutamate (R00251, EC 3.5.2.9)
- ATP + L-Glutamate + Ammonia <=> ADP + this compound + L-Glutamine (R00253, EC 6.3.1.2)
- Acceptor + Ammonia + H2O + 2 this compound + 2 ADP <=> Hydroxylamine + Reduced acceptor + 2 ATP + 2 H2O (R00283, EC 1.3.7.8, 1.3.99.15)
- D-Glucose 6-phosphate + H2O <=> D-Glucose + this compound (R00303, EC 3.1.3.58, 3.1.3.9)
- D-Glucose 1-phosphate + H2O <=> D-Glucose + this compound (R00304, EC 3.1.3.10)
- Acetyl phosphate + H2O <=> Acetate + this compound (R00317, EC 3.6.1.7)
- Phosphonoacetate + H2O <=> Acetate + this compound (R00318, EC 3.11.1.2)
- Diphosphate + Acetate <=> this compound + Acetyl phosphate (R00320, EC 2.7.2.12)
- GDP + H2O <=> GMP + this compound (R00328, EC 3.6.1.42, 3.6.1.5)
- NDP + H2O <=> Nucleotide + this compound (R00329, EC 3.6.1.6)
- GTP + H2O <=> GDP + this compound (R00335, EC 3.6.1.5, 3.6.5.1)
- ATP + Pyruvate + HCO3- <=> ADP + this compound + Oxaloacetate (R00344, EC 6.4.1.1)
- this compound + Oxaloacetate <=> H2O + Phosphoenolpyruvate + CO2 (R00345, EC 4.1.1.31)
- Diphosphate + Oxaloacetate <=> this compound + Phosphoenolpyruvate + CO2 (R00346, EC 4.1.1.38)
- ATP + Citrate + CoA <=> ADP + this compound + Acetyl-CoA + Oxaloacetate (R00352, EC 2.3.3.8)
- GTP + Carboxylate + CoA <=> GDP + this compound + Acyl-CoA (R00394, EC 6.2.1.10)
- ATP + Succinate + CoA <=> ADP + this compound + Succinyl-CoA (R00405, EC 6.2.1.5)
- GTP + 4 H2O <=> Formate + 2,5-Diamino-6-(5-phospho-D-ribosylamino)pyrimidin-4(3H)-one + 2 this compound (R00425, EC 3.5.4.25)
- GTP + Succinate + CoA <=> GDP + this compound + Succinyl-CoA (R00432, EC 6.2.1.4)
- RNA + this compound <=> RNA + ADP (R00437, EC 2.7.7.8)
- RNA + this compound <=> RNA + UDP (R00438, EC 2.7.7.8)
- RNA + this compound <=> RNA + GDP (R00439, EC 2.7.7.8)
- RNA + this compound <=> RNA + CDP (R00440, EC 2.7.7.8)
- ATP + L-Aspartate + Ammonia <=> ADP + this compound + L-Asparagine (R00482, EC 6.3.1.4)
- ATP + gamma-L-Glutamyl-L-cysteine + Glycine <=> ADP + this compound + Glutathione (R00497, EC 6.3.2.3)
- 3'-Phosphoadenylyl sulfate + H2O <=> Adenylyl sulfate + this compound (R00508, EC 3.1.3.7)
- CMP + H2O <=> Cytidine + this compound (R00511, EC 3.1.3.5, 3.1.3.91)
- CDP + H2O <=> CMP + this compound (R00514, EC 3.6.1.5)
- ADP + Sulfate <=> this compound + Adenylyl sulfate (R00530, EC 2.7.7.5)
- Acyl phosphate + H2O <=> Carboxylate + this compound (R00539, EC 3.6.1.7)
- FMN + H2O <=> Riboflavin + this compound (R00548, EC 3.1.3.102, 3.1.3.2)
- CTP + H2O <=> CDP + this compound (R00569, EC 3.6.1.5)
- ATP + UTP + Ammonia <=> ADP + this compound + CTP (R00571, EC 6.3.4.2)
- ATP + UTP + L-Glutamine + H2O <=> ADP + this compound + CTP + L-Glutamate (R00573, EC 6.3.4.2)
- 2 ATP + L-Glutamine + HCO3- + H2O <=> 2 ADP + this compound + L-Glutamate + Carbamoyl phosphate (R00575, EC 6.3.5.5)
- O-Phospho-L-serine + H2O <=> L-Serine + this compound (R00582, EC 3.1.3.3)
- Diphosphate + L-Serine <=> this compound + O-Phospho-L-serine (R00584, EC 2.7.1.80)
- Thiamin diphosphate + H2O <=> Thiamin monophosphate + this compound (R00615, EC 3.6.1.15, 3.6.1.-)
- Thiamin triphosphate + H2O <=> Thiamin diphosphate + this compound (R00618, EC 3.6.1.28)
- Orthophosphoric monoester + H2O <=> Alcohol + this compound (R00626, EC 3.1.3.1, 3.1.3.2)
- Phosphoenolpyruvate + UDP-N-acetyl-alpha-D-glucosamine <=> UDP-N-acetyl-3-(1-carboxyvinyl)-D-glucosamine + this compound (R00660, EC 2.5.1.7)
- ITP + H2O <=> IDP + this compound (R00719, EC 3.6.1.5, 3.6.1.73)
- Inosine 5'-tetraphosphate + H2O <=> ITP + this compound (R00723, EC 3.6.1.14)
- ITP + Succinate + CoA <=> IDP + this compound + Succinyl-CoA (R00727, EC 6.2.1.4)
- ATP + Acetyl-CoA + HCO3- <=> ADP + this compound + Malonyl-CoA (R00742, EC 6.4.1.2)
- Phosphonoacetaldehyde + H2O <=> Acetaldehyde + this compound (R00747, EC 3.11.1.1)
- Ethanolamine phosphate + H2O <=> Acetaldehyde + Ammonia + this compound (R00748, EC 4.2.3.2)
- D-Fructose 6-phosphate + this compound <=> Acetyl phosphate + D-Erythrose 4-phosphate + H2O (R00761, EC 4.1.2.22)
- D-Fructose 1,6-bisphosphate + H2O <=> D-Fructose 6-phosphate + this compound (R00762, EC 3.1.3.11)
- beta-D-Fructose 2,6-bisphosphate + H2O <=> D-Fructose 6-phosphate + this compound (R00763, EC 3.1.3.46)
- Diphosphate + D-Fructose 6-phosphate <=> this compound + D-Fructose 1,6-bisphosphate (R00764, EC 2.7.1.90)
- ATP + Urea + HCO3- <=> ADP + this compound + Urea-1-carboxylate (R00774, EC 6.3.4.6)
- Sucrose + this compound <=> D-Fructose + D-Glucose 1-phosphate (R00803, EC 2.4.1.7)
- Sugar phosphate + H2O <=> Sugar + this compound (R00804, EC 3.1.3.23)
- Sucrose 6'-phosphate + H2O <=> Sucrose + this compound (R00805, EC 3.1.3.24)
- sn-Glycerol 3-phosphate + H2O <=> Glycerol + this compound (R00841, EC 3.1.3.21)
- beta-D-Fructose 2-phosphate + H2O <=> D-Fructose + this compound (R00872, EC 3.1.3.-)
- GDP + D-Mannose 1-phosphate <=> this compound + GDP-mannose (R00883, EC 2.7.7.22)
- ATP + L-Glutamate + L-Cysteine <=> ADP + this compound + gamma-L-Glutamyl-L-cysteine (R00894, EC 6.3.2.2)
- ATP + L-Lysine + beta-Alanine <=> ADP + this compound + beta-Alanyl-L-lysine (R00910, EC 6.3.2.11)
- ATP + L-Arginine + beta-Alanine <=> ADP + this compound + beta-Alanyl-L-arginine (R00912, EC 6.3.2.11)
- ATP + Propanoate + CoA <=> ADP + this compound + Propanoyl-CoA (R00920, EC 6.2.1.13)
- Propanoyl-CoA + this compound <=> Propanoyl phosphate + CoA (R00921, EC 2.3.1.222, 2.3.1.8)
- ATP + Tetrahydrofolate + L-Glutamate <=> ADP + this compound + THF-L-glutamate (R00942, EC 6.3.2.17)
- Tetrahydrofolate + Formate + ATP <=> ADP + this compound + 10-Formyltetrahydrofolate (R00943, EC 6.3.4.3)
- D-Glucose 1-phosphate + H2O <=> alpha-D-Glucose + this compound (R00947, EC 3.1.3.10)
- Cellobiose + this compound <=> D-Glucose 1-phosphate + D-Glucose (R00952, EC 2.4.1.20)
- Laminaribiose + this compound <=> D-Glucose + D-Glucose 1-phosphate (R00953, EC 2.4.1.31)
- 2 D-Glucose 1-phosphate + H2O <=> Maltose + 2 this compound (R00957, EC 2.4.1.139)
- IDP + H2O <=> IMP + this compound (R00961, EC 3.6.1.5, 3.6.1.6)
- UMP + H2O <=> Uridine + this compound (R00963, EC 3.1.3.5, 3.1.3.-)
- 2-Oxobutanoate + this compound + Oxygen <=> Propanoyl phosphate + CO2 + Hydrogen peroxide (R00993, EC 1.2.3.-)
- Dolichyl phosphate + H2O <=> Dolichol + this compound (R01003, EC 3.1.3.51)
- Dolichyl diphosphate + H2O <=> Dolichyl phosphate + this compound (R01004, EC 3.6.1.43)
- Glycerone phosphate + H2O <=> Glycerone + this compound (R01010, EC 3.1.3.1, 3.1.3.2)
- Glycerone phosphate <=> Methylglyoxal + this compound (R01016, EC 4.2.3.3)
- Glycerol 2-phosphate + H2O <=> Glycerol + this compound (R01043, EC 3.1.3.19)
- Diphosphate + Glycerol <=> this compound + sn-Glycerol 1-phosphate (R01044, EC 2.7.1.79)
- ADP + D-Ribose 5-phosphate <=> this compound + ADP-ribose (R01052, EC 2.7.7.35)
- ATP + D-Ribose 5-phosphate + Ammonia <=> ADP + this compound + 5-Phosphoribosylamine (R01053, EC 6.3.4.7)
- D-Glyceraldehyde 3-phosphate + this compound + NAD+ <=> 3-Phospho-D-glyceroyl phosphate + NADH + H+ (R01061, EC 1.2.1.12, 1.2.1.59)
- D-Glyceraldehyde 3-phosphate + this compound + NADP+ <=> 3-Phospho-D-glyceroyl phosphate + NADPH + H+ (R01063, EC 1.2.1.13, 1.2.1.59)
- ATP + (R)-5-Diphosphomevalonate <=> ADP + this compound + Isopentenyl diphosphate + CO2 (R01121, EC 4.1.1.33)
- IMP + H2O <=> Inosine + this compound (R01126, EC 3.1.3.5, 3.1.3.99)
- GTP + IMP + L-Aspartate <=> GDP + this compound + N6-(1,2-Dicarboxyethyl)-AMP (R01135, EC 6.3.4.4)
- ATP + 2 D-Alanine <=> ADP + this compound + D-Alanyl-D-alanine (R01150, EC 6.3.2.4)
- ATP + L-Histidine + beta-Alanine <=> ADP + this compound + Carnosine (R01164, EC 6.3.2.11)
- Butanoyl-CoA + this compound <=> CoA + Butanoylphosphate (R01174, EC 2.3.1.19)
- Inositol 1-phosphate + H2O <=> myo-Inositol + this compound (R01185, EC 3.1.3.25)
- myo-Inositol 4-phosphate + H2O <=> myo-Inositol + this compound (R01186, EC 3.1.3.25)
- 1D-myo-Inositol 3-phosphate + H2O <=> myo-Inositol + this compound (R01187, EC 3.1.3.25)
- GMP + H2O <=> Guanosine + this compound (R01227, EC 3.1.3.5, 3.1.3.-)
- ATP + (S)-Malate + CoA <=> ADP + this compound + L-Malyl-CoA (R01256, EC 6.2.1.9)
- ATP + Citrate + CoA <=> ADP + this compound + (3S)-Citryl-CoA (R01322, EC 6.2.1.18)
- 2-Phosphoglycolate + H2O <=> Glycolate + this compound (R01334, EC 3.1.3.18)
- Carbamoyl phosphate + L-Lysine <=> this compound + L-Homocitrulline (R01396, EC 2.1.3.8)
- Carbamoyl phosphate + L-Aspartate <=> this compound + N-Carbamoyl-L-aspartate (R01397, EC 2.1.3.2)
- Carbamoyl phosphate + L-Ornithine <=> this compound + L-Citrulline (R01398, EC 2.1.3.3)
- Carbamoyl phosphate + Putrescine <=> this compound + N-Carbamoylputrescine (R01399, EC 2.1.3.6)
- 5'-Methylthioadenosine + this compound <=> Adenine + S-Methyl-5-thio-D-ribose 1-phosphate (R01402, EC 2.4.2.28)
- Benzoyl phosphate + H2O <=> Benzoate + this compound (R01421, EC 3.6.1.7)
- O-Phospho-L-homoserine + H2O <=> L-Threonine + this compound (R01466, EC 4.2.3.1)
- 3-Phospho-D-glycerate + H2O <=> D-Glycerate + this compound (R01511, EC 3.1.3.38)
- 3-Phospho-D-glyceroyl phosphate + H2O <=> 3-Phospho-D-glycerate + this compound (R01515, EC 3.6.1.7)
- Maltose + this compound <=> D-Glucose + beta-D-Glucose 1-phosphate (R01555, EC 2.4.1.8)
- Adenosine + this compound <=> Adenine + alpha-D-Ribose 1-phosphate (R01561, EC 2.4.2.1)
- 3'-AMP + H2O <=> Adenosine + this compound (R01562, EC 3.1.3.6)
- dTMP + H2O <=> Thymidine + this compound (R01569, EC 3.1.3.35, 3.1.3.5)
- Thymidine + this compound <=> Thymine + 2-Deoxy-D-ribose 1-phosphate (R01570, EC 2.4.2.2, 2.4.2.4)
- ATP + L-Glutamate + Methylamine <=> ADP + this compound + N5-Methyl-L-glutamine (R01585, EC 6.3.4.12)
- Acetyl phosphate + L-Lysine <=> this compound + N6-Acetyl-L-lysine (R01620, EC 2.3.1.32)
- D-Xylulose 5-phosphate + this compound <=> Acetyl phosphate + D-Glyceraldehyde 3-phosphate + H2O (R01621, EC 4.1.2.9)
- ATP + 10-Formyltetrahydrofolate + L-Glutamate <=> ADP + this compound + (6R)-10-Formyltetrahydropteroyldiglutamate (R01654, EC 6.3.2.12, 6.3.2.17)
- dCMP + H2O <=> Deoxycytidine + this compound (R01664, EC 3.1.3.5, 3.1.3.89)
- dCDP + H2O <=> dCMP + this compound (R01667, EC 3.6.1.12)
- 5-O-(1-Carboxyvinyl)-3-phosphoshikimate <=> Chorismate + this compound (R01714, EC 4.2.3.5)
- Nicotinate D-ribonucleotide + Diphosphate + ADP + this compound <=> Nicotinate + 5-Phospho-alpha-D-ribose 1-diphosphate + ATP + H2O + H+ (R01724, EC 6.3.4.21)
- 2-Phospho-D-glycerate + H2O <=> D-Glycerate + this compound (R01748, EC 3.1.3.20)
- alpha-D-Glucose 6-phosphate + H2O <=> alpha-D-Glucose + this compound (R01788, EC 3.1.3.9)
- N-Acetylneuraminate + this compound <=> N-Acetyl-D-mannosamine + Phosphoenolpyruvate + H2O (R01804, EC 2.5.1.56)
- N-Acetylneuraminate 9-phosphate + H2O <=> N-Acetylneuraminate + this compound (R01805, EC 3.1.3.29)
- Amylose + this compound <=> Amylose + D-Glucose 1-phosphate (R01821, EC 2.4.1.1)
- Phosphoenolpyruvate + D-Erythrose 4-phosphate + H2O <=> 2-Dehydro-3-deoxy-D-arabino-heptonate 7-phosphate + this compound (R01826, EC 2.5.1.54)
- Sedoheptulose 1,7-bisphosphate + H2O <=> Sedoheptulose 7-phosphate + this compound (R01845, EC 3.1.3.11, 3.1.3.37)
- ATP + Propanoyl-CoA + HCO3- <=> ADP + this compound + (S)-Methylmalonyl-CoA (R01859, EC 6.4.1.3)
- Inosine + this compound <=> Hypoxanthine + alpha-D-Ribose 1-phosphate (R01863, EC 2.4.2.1, 2.4.2.15)
- Uridine + this compound <=> Uracil + alpha-D-Ribose 1-phosphate (R01876, EC 2.4.2.2, 2.4.2.3)
- 3'-UMP + H2O <=> Uridine + this compound (R01877, EC 3.1.3.6)
- Phosphocreatine + H2O <=> Creatine + this compound (R01882, EC 3.9.1.1)
- Pyridoxine + this compound <=> Pyridoxine phosphate + H2O (R01911, EC 3.1.3.74)
- ATP + Glutathione + Spermidine <=> ADP + this compound + Glutathionylspermidine (R01917, EC 6.3.1.8, 6.3.1.9)
- dGMP + H2O <=> Deoxyguanosine + this compound (R01968, EC 3.1.3.5, 3.1.3.89)
- Deoxyguanosine + this compound <=> Guanine + 2-Deoxy-D-ribose 1-phosphate (R01969, EC 2.4.2.1, 2.4.2.4)
- ATP + L-Histidine + 4-Aminobutanoate <=> ADP + this compound + Homocarnosine (R01991, EC 6.3.2.11)
- Phosphatidylglycerophosphate + H2O <=> Phosphatidylglycerol + this compound (R02029, EC 3.1.3.27)
- Diphosphate + beta-D-Fructose 6-phosphate <=> this compound + beta-D-Fructose 1,6-bisphosphate (R02073, EC 2.7.1.90)
- dAMP + H2O <=> Deoxyadenosine + this compound (R02088, EC 3.1.3.5, 3.1.3.89)
- dTDP + H2O <=> dTMP + this compound (R02092, EC 3.6.1.5)
- dTTP + H2O <=> dTDP + this compound (R02095, EC 3.6.1.39, 3.6.1.5)
- dUMP + H2O <=> Deoxyuridine + this compound (R02102, EC 3.1.3.5, 3.1.3.89)
- Starch + this compound <=> Amylose + D-Glucose 1-phosphate (R02111, EC 2.4.1.1)
- Thiamin monophosphate + H2O <=> Thiamine + this compound (R02135, EC 3.1.3.1, 3.1.3.100)
- Guanosine + this compound <=> Guanine + alpha-D-Ribose 1-phosphate (R02147, EC 2.4.2.1, 2.4.2.15)
- Guanosine 3'-phosphate + H2O <=> Guanosine + this compound (R02148, EC 3.1.3.6)
- D-Mannitol 1-phosphate + H2O <=> Mannitol + this compound (R02167, EC 3.1.3.22)
- Streptomycin 6-phosphate + H2O <=> Streptomycin + this compound (R02228, EC 3.1.3.39)
- ATP + Dihydropteroate + L-Glutamate <=> ADP + this compound + Dihydrofolate (R02237, EC 6.3.2.12, 6.3.2.17)
- ATP + Formate + Dihydrofolate <=> ADP + this compound + 10-Formyldihydrofolate (R02238, EC 6.3.4.17)
- Phosphatidate + H2O <=> 1,2-Diacyl-sn-glycerol + this compound (R02239, EC 3.1.3.4, 3.1.3.81)
- 3'-Phosphopolynucleotide + H2O <=> Polynucleotide + this compound (R02248, EC 3.1.3.32)
- 5'-Phosphopolynucleotide + H2O <=> Polynucleotide + this compound (R02249, EC 3.1.3.33)
- L-Aspartate 4-semialdehyde + this compound + NADP+ <=> 4-Phospho-L-aspartate + NADPH + H+ (R02291, EC 1.2.1.11)
- Nicotinamide-beta-riboside + this compound <=> Nicotinamide + alpha-D-Ribose 1-phosphate (R02294, EC 2.4.2.1)
- Nicotinate D-ribonucleoside + this compound <=> Nicotinate + alpha-D-Ribose 1-phosphate + H+ (R02295, EC 2.4.2.1)
- Cytidine + this compound <=> Cytosine + alpha-D-Ribose 1-phosphate (R02296, EC 2.4.2.2)
- Xanthosine + this compound <=> Xanthine + alpha-D-Ribose 1-phosphate (R02297, EC 2.4.2.1, 2.4.2.-)
- Pyrimidine nucleoside + this compound <=> Pyrimidine + alpha-D-Ribose 1-phosphate + H+ (R02298, EC 2.4.2.2)
- ATP + Folinic acid + H+ <=> ADP + this compound + 5,10-Methenyltetrahydrofolate (R02301, EC 6.3.3.2)
- Nucleoside triphosphate + H2O <=> NDP + this compound (R02319, EC 3.6.1.15, 3.6.1.5)
- Nicotinamide D-ribonucleotide + H2O <=> Nicotinamide-beta-riboside + this compound (R02323, EC 3.1.3.5, 3.1.3.-)
- dUTP + H2O <=> dUDP + this compound (R02330, EC 3.6.1.39)
- 3'-CMP + H2O <=> Cytidine + this compound (R02370, EC 3.1.3.6)
- ATP + Glutarate + CoA <=> ADP + this compound + Glutaryl-CoA (R02402, EC 6.2.1.6)
- ATP + Itaconate + CoA <=> ADP + this compound + Itaconyl-CoA (R02404, EC 6.2.1.5)
- GTP + Itaconate + CoA <=> GDP + this compound + Itaconyl-CoA (R02405, EC 6.2.1.4)
- ITP + Itaconate + CoA <=> IDP + this compound + Itaconyl-CoA (R02406, EC 6.2.1.4)
- Benzoyl-CoA + Reduced ferredoxin + 2 ATP + 2 H2O <=> Cyclohexa-1,5-diene-1-carbonyl-CoA + Oxidized ferredoxin + 2 this compound + 2 ADP (R02451, EC 1.3.7.8)
- Deoxyuridine + this compound <=> Uracil + 2-Deoxy-D-ribose 1-phosphate (R02484, EC 2.4.2.2, 2.4.2.3)
- Pyridoxamine + this compound <=> Pyridoxamine phosphate + H2O (R02494, EC 3.1.3.74)
- Deoxyadenosine + this compound <=> Adenine + 2-Deoxy-D-ribose 1-phosphate (R02557, EC 2.4.2.1)
- Protein tyrosine phosphate + H2O <=> Protein tyrosine + this compound (R02585, EC 3.1.3.48)
- 2-Deoxy-D-glucose 6-phosphate + H2O <=> 2-Deoxy-D-glucose + this compound (R02587, EC 3.1.3.68)
- N-Acylneuraminate 9-phosphate + H2O <=> N-Acylneuraminate + this compound (R02597, EC 3.1.3.29)
- Urate-3-ribonucleoside + this compound <=> Urate + alpha-D-Ribose 1-phosphate (R02646, EC 2.4.2.16)
- N-Acetyl-D-mannosamine + this compound <=> N-Acetyl-D-mannosamine 6-phosphate + H2O (R02706, EC 3.1.3.-)
- Xanthosine 5'-phosphate + H2O <=> Xanthosine + this compound (R02719, EC 3.1.3.5)
- alpha,alpha-Trehalose + this compound <=> D-Glucose + beta-D-Glucose 1-phosphate (R02727, EC 2.4.1.64)
- beta-D-Fructose 2,6-bisphosphate + H2O <=> beta-D-Fructose 2-phosphate + this compound (R02730, EC 3.1.3.54)
- beta-D-Fructose 2,6-bisphosphate + H2O <=> beta-D-Fructose 6-phosphate + this compound (R02731, EC 3.1.3.46)
- ATP + gamma-L-Glutamyl-L-cysteine + beta-Alanine <=> ADP + this compound + gamma-L-Glutamyl-L-cysteinyl-beta-alanine (R02741, EC 6.3.2.23)
- Deoxyinosine + this compound <=> Hypoxanthine + 2-Deoxy-D-ribose 1-phosphate (R02748, EC 2.4.2.1, 2.4.2.4)
- Deoxynucleoside 3'-phosphate + H2O <=> Deoxynucleoside + this compound (R02751, EC 3.1.3.34)
- N-Acylneuraminate 9-phosphate + this compound <=> N-Acyl-D-mannosamine 6-phosphate + Phosphoenolpyruvate + H2O (R02769, EC 2.5.1.57)
- alpha,alpha'-Trehalose 6-phosphate + H2O <=> alpha,alpha-Trehalose + this compound (R02778, EC 3.1.3.12)
- ATP + UDP-N-acetylmuramoyl-L-alanine + D-Glutamate <=> ADP + this compound + UDP-N-acetylmuramoyl-L-alanyl-D-glutamate (R02783, EC 6.3.2.9)
- ATP + UDP-N-acetylmuramoyl-L-alanyl-D-glutamate + L-Lysine <=> ADP + this compound + UDP-N-acetylmuramoyl-L-alanyl-gamma-D-glutamyl-L-lysine (R02786, EC 6.3.2.7)
- ATP + UDP-N-acetylmuramoyl-L-alanyl-D-glutamate + meso-2,6-Diaminoheptanedioate <=> ADP + this compound + UDP-N-acetylmuramoyl-L-alanyl-gamma-D-glutamyl-meso-2,6-diaminopimelate (R02788, EC 6.3.2.13)
- O-Phospho-D-serine + H2O <=> D-Serine + this compound (R02853, EC 3.1.3.3)
- Sorbitol 6-phosphate + H2O <=> D-Sorbitol + this compound (R02866, EC 3.1.3.50)
- Caldesmon phosphate + H2O <=> Caldesmon + this compound (R02885, EC 3.1.3.55)
- Cellulose + this compound <=> Cellulose + D-Glucose 1-phosphate (R02888, EC 2.4.1.49)
- ATP + L-Glutamate + Ethylamine <=> ADP + this compound + N5-Ethyl-L-glutamine (R02929, EC 6.3.1.6)
- Carbamoyl phosphate + Oxamate <=> this compound + Oxalureate (R02937, EC 2.1.3.5)
- L-Histidinol phosphate + H2O <=> L-Histidinol + this compound (R03013, EC 3.1.3.15)
- 4-Nitrophenyl phosphate + H2O <=> 4-Nitrophenol + this compound (R03024, EC 3.1.3.1, 3.1.3.2)
- Polyphosphate(n) + H2O <=> Polyphosphate(n-1) + this compound (R03042, EC 3.6.1.11)
- 3'-Ribonucleotide + H2O <=> Ribonucleoside + this compound (R03060, EC 3.1.3.6)
- 2-Dehydro-3-deoxy-D-arabino-heptonate 7-phosphate <=> 3-Dehydroquinate + this compound (R03083, EC 4.2.3.4)
- ATP + Indole-3-acetate + L-Lysine <=> ADP + this compound + N(6)-[(Indol-3-yl)acetyl]-L-lysine (R03095, EC 6.3.2.20)
- 1,3-beta-D-Glucan + this compound <=> 1,3-beta-D-Glucan + D-Glucose 1-phosphate (R03116, EC 2.4.1.30, 2.4.1.97)
- ADP + alpha-D-Aldose 1-phosphate <=> this compound + ADP-aldose (R03142, EC 2.7.7.36)
- NDP + alpha-D-Aldose 1-phosphate <=> this compound + NDP-aldose (R03143, EC 2.7.7.37)
- Myosin light chain phosphate + H2O <=> Myosin light chain + this compound (R03151, EC 3.1.3.53)
- 3-Hydroxypropionyl-CoA + this compound + ADP <=> 3-Hydroxypropanoate + CoA + ATP (R03157, EC 6.2.1.-)
- ATP + 7,8-Diaminononanoate + CO2 <=> ADP + this compound + Dethiobiotin (R03182, EC 6.3.3.3)
- ATP + N-Methylhydantoin + 2 H2O <=> ADP + this compound + N-Carbamoylsarcosine (R03187, EC 3.5.2.14)
- ATP + UDP-N-acetylmuramate + L-Alanine <=> ADP + this compound + UDP-N-acetylmuramoyl-L-alanine (R03193, EC 6.3.2.8)
- 3-Deoxy-D-manno-octulosonate 8-phosphate + this compound <=> Phosphoenolpyruvate + D-Arabinose 5-phosphate + H2O (R03254, EC 2.5.1.55)
- [Acetyl-CoA carboxylase] phosphate + H2O <=> [Acetyl-CoA carboxylase] + this compound (R03273, EC 3.1.3.44)
- ATP + N(pi)-Methyl-L-histidine + beta-Alanine <=> ADP + this compound + beta-Alanyl-N(pi)-methyl-L-histidine (R03286, EC 6.3.2.11)
- 2,3-Bisphospho-D-glycerate + ATP <=> Cyclic 2,3-bisphospho-D-glycerate + ADP + this compound (R03298, EC 6.5.1.9)
- L-Glutamate 5-semialdehyde + this compound + NADP+ <=> L-Glutamyl 5-phosphate + NADPH + H+ (R03313, EC 1.2.1.41)
- D-myo-Inositol 1,3-bisphosphate + H2O <=> Inositol 1-phosphate + this compound (R03330, EC 3.1.3.64)
- Nicotinate D-ribonucleotide + H2O <=> Nicotinate D-ribonucleoside + this compound (R03346, EC 3.1.3.5, 3.1.3.-)
- 3-Deoxy-D-manno-octulosonate 8-phosphate + H2O <=> 3-Deoxy-D-manno-octulosonate + this compound (R03350, EC 3.1.3.45)
- 1-Phosphatidyl-1D-myo-inositol 3-phosphate + H2O <=> 1-Phosphatidyl-D-myo-inositol + this compound (R03363, EC 3.1.3.64, 3.1.3.67)
- Phytic acid + H2O <=> D-myo-Inositol 1,2,4,5,6-pentakisphosphate + this compound (R03371, EC 3.1.3.62, 3.1.3.8)
- Phytic acid + H2O <=> Inositol 1,2,3,5,6-pentakisphosphate + this compound (R03372, EC 3.1.3.26)
- 1D-myo-Inositol 1,4-bisphosphate + H2O <=> myo-Inositol 4-phosphate + this compound (R03393, EC 3.1.3.57)
- D-myo-Inositol 1,4,5-trisphosphate + H2O <=> 1D-myo-Inositol 1,4-bisphosphate + this compound (R03394, EC 3.1.3.56)
- Guanosine 3'-diphosphate 5'-triphosphate + H2O <=> Guanosine 3',5'-bis(diphosphate) + this compound (R03409, EC 3.6.1.11, 3.6.1.40)
- 1D-myo-Inositol 1,3,4-trisphosphate + H2O <=> D-myo-Inositol 3,4-bisphosphate + this compound (R03427, EC 3.1.3.57)
- 1D-myo-Inositol 1,3,4,5-tetrakisphosphate + H2O <=> 1D-myo-Inositol 1,3,4-trisphosphate + this compound (R03430, EC 3.1.3.56)
- 1D-myo-Inositol 1,3,4,5-tetrakisphosphate + H2O <=> D-myo-Inositol 1,4,5-trisphosphate + this compound (R03434, EC 3.1.3.62)
- N-Acetyl-L-glutamate 5-semialdehyde + this compound + NADP+ <=> N-Acetyl-L-glutamate 5-phosphate + NADPH + H+ (R03443, EC 1.2.1.38)
- [Pyruvate dehydrogenase (acetyl-transferring)] phosphate + H2O <=> [Pyruvate dehydrogenase (acetyl-transferring)] + this compound (R03450, EC 3.1.3.43)
- 2-Acetyl-1-alkyl-sn-glycero-3-phosphate + H2O <=> 1-Alkyl-2-acetyl-sn-glycerol + this compound (R03454, EC 3.1.3.59)
- Phosphoenolpyruvate + Shikimate 3-phosphate <=> this compound + 5-O-(1-Carboxyvinyl)-3-phosphoshikimate (R03460, EC 2.5.1.19)
- Adenylyl-[L-glutamate:ammonia ligase (ADP-forming)] + this compound <=> ADP + [L-Glutamate:ammonia ligase (ADP-forming)] (R03474, EC 2.7.7.89)
- ATP + Geranoyl-CoA + HCO3- <=> ADP + this compound + 3-(4-Methylpent-3-en-1-yl)pent-2-enedioyl-CoA (R03494, EC 6.4.1.5)
- 1-Guanidino-1-deoxy-scyllo-inositol 4-phosphate + H2O <=> 1-Guanidino-1-deoxy-scyllo-inositol + this compound (R03496, EC 3.1.3.40)
- [3-Methyl-2-oxobutanoate dehydrogenase (2-methylpropanoyl-transferring)] phosphate + H2O <=> [3-Methyl-2-oxobutanoate dehydrogenase (2-methylpropanoyl-transferring)] + this compound (R03515, EC 3.1.3.52)
- ATP + Hydrogen selenide + H2O <=> AMP + Selenophosphoric acid + this compound (R03595, EC 2.7.9.3)
- Diphosphate + N-D-Ribosylpurine <=> this compound + Purine mononucleotide (R03699, EC 2.7.1.143)
- ATP + Glutathionylspermidine + Glutathione <=> ADP + this compound + Trypanothione (R03822, EC 6.3.1.9)
- ATP + Protoporphyrin + Magnesium cation + H2O <=> ADP + this compound + Magnesium protoporphyrin + 2 H+ (R03877, EC 6.6.1.1)
- Glutaminyl-tRNA + L-Glutamate + this compound + ADP <=> L-Glutamyl-tRNA(Gln) + L-Glutamine + ATP + H2O (R03905, EC 6.3.5.7)
- 3-(ADP)-2-phosphoglycerate + H2O <=> 3-(ADP)-glycerate + this compound (R03969, EC 3.1.3.28)
- [Pyruvate kinase] phosphate + H2O <=> [Pyruvate kinase] + this compound (R03993, EC 3.1.3.49)
- ATP + Imidazole-4-acetate + 5-Phospho-alpha-D-ribose 1-diphosphate + H2O <=> ADP + this compound + 1-(5-Phosphoribosyl)imidazole-4-acetate + Diphosphate (R04068, EC 6.3.4.8)
- ATP + 3-Methylcrotonyl-CoA + HCO3- <=> ADP + this compound + 3-Methylglutaconyl-CoA (R04138, EC 6.4.1.4)
- ATP + 5-Phosphoribosylamine + Glycine <=> ADP + this compound + 5'-Phosphoribosylglycinamide (R04144, EC 6.3.4.13)
- [Glycogen-synthase D] + H2O <=> [Glycogen-synthase I] + this compound (R04156, EC 3.1.3.42)
- 2-Acyl-1-alkyl-sn-glycero-3-phosphate + H2O <=> 1-Alkyl-2-acylglycerol + this compound (R04162, EC 3.1.3.4)
- 2-Carboxy-D-arabinitol 1-phosphate + H2O <=> 2-Carboxy-D-arabinitol + this compound (R04167, EC 3.1.3.63)
- ATP + 2-(Formamido)-N1-(5'-phosphoribosyl)acetamidine <=> ADP + this compound + Aminoimidazole ribotide (R04208, EC 6.3.3.1)
- L-Asparaginyl-tRNA(Asn) + L-Glutamate + this compound + ADP <=> L-Aspartyl-tRNA(Asn) + L-Glutamine + ATP + H2O (R04212, EC 6.3.5.6)
- ATP + THF-polyglutamate(n) + L-Glutamate <=> ADP + this compound + THF-polyglutamate(n+1) (R04241, EC 6.3.2.17)
- 2-Aminoethylphosphonate + Hydrogen peroxide <=> Ethanolamine + this compound (R04248, EC 4.99.1.-)
- Carbamoyl phosphate + 3-Hydroxymethyl ceph-3-em-4-carboxylate <=> this compound + 3-Carbamoyloxymethylcephem (R04281, EC 2.1.3.7)
- Quinolinate + 2 H2O + this compound <=> Iminoaspartate + Glycerone phosphate (R04292, EC 2.5.1.72)
- Diphosphate + Microsomal-membrane protein <=> this compound + O-Phospho-microsomal-membrane protein (R04312, EC 2.7.99.1)
- S-Methyl-3-phospho-1-thio-D-glycerate + H2O <=> S-Methyl-1-thio-D-glycerate + this compound (R04317, EC 3.1.3.14)
- ATP + D-Alanine + Alanyl-poly(glycerolphosphate) <=> ADP + this compound + D-Alanyl-alanyl-poly(glycerolphosphate) (R04369, EC 6.3.2.16)
- D-myo-Inositol 3,4-bisphosphate + H2O <=> 1D-myo-Inositol 3-phosphate + this compound (R04372, EC 3.1.3.66)
- ATP + Holo-[carboxylase] + HCO3- <=> ADP + this compound + Carboxybiotin-carboxyl-carrier protein (R04385, EC 6.3.4.14)
- 1-Phosphatidyl-D-myo-inositol 4,5-bisphosphate + H2O <=> 1-Phosphatidyl-1D-myo-inositol 4-phosphate + this compound (R04404, EC 3.1.3.36)
- N-Acetylneuraminate 9-phosphate + this compound <=> N-Acetyl-D-mannosamine 6-phosphate + Phosphoenolpyruvate + H2O (R04435, EC 2.5.1.56, 2.5.1.57)
- 5-Amino-6-(1-D-ribitylamino)uracil + L-3,4-Dihydroxybutan-2-one 4-phosphate <=> 6,7-Dimethyl-8-(D-ribityl)lumazine + 2 H2O + this compound (R04457, EC 2.5.1.78)
- ATP + 5'-Phosphoribosyl-N-formylglycinamide + L-Glutamine + H2O <=> ADP + this compound + 2-(Formamido)-N1-(5'-phosphoribosyl)acetamidine + L-Glutamate (R04463, EC 6.3.5.3)
- 1-(5-Phosphoribosyl)imidazole-4-acetate + H2O <=> (1-Ribosylimidazole)-4-acetate + this compound (R04479)
- Phosphatidylinositol-3,4,5-trisphosphate + H2O <=> 1-Phosphatidyl-D-myo-inositol 4,5-bisphosphate + this compound (R04513, EC 3.1.3.67)
- [Hydroxymethylglutaryl-CoA reductase (NADPH)] phosphate + H2O <=> [Hydroxymethylglutaryl-CoA reductase (NADPH)] + this compound (R04542, EC 3.1.3.47)
- ATP + UDP-N-acetylmuramoyl-L-alanyl-gamma-D-glutamyl-L-lysine + D-Alanyl-D-alanine <=> ADP + this compound + UDPMurNAc(oyl-L-Ala-D-gamma-Glu-L-Lys-D-Ala-D-Ala) (R04573, EC 6.3.2.10)
- ATP + 1-(5-Phospho-D-ribosyl)-5-amino-4-imidazolecarboxylate + L-Aspartate <=> ADP + this compound + 1-(5'-Phosphoribosyl)-5-amino-4-(N-succinocarboxamide)-imidazole (R04591, EC 6.3.2.6)
- N1-(5-Phospho-alpha-D-ribosyl)-5,6-dimethylbenzimidazole + H2O <=> alpha-Ribazole + this compound (R04594, EC 3.1.3.73)
- ATP + UDP-N-acetylmuramoyl-L-alanyl-gamma-D-glutamyl-meso-2,6-diaminopimelate + D-Alanyl-D-alanine <=> ADP + this compound + UDP-N-acetylmuramoyl-L-alanyl-D-glutamyl-6-carboxy-L-lysyl-D-alanyl-D-alanine (R04617, EC 6.3.2.10)
- 7,8-Dihydroneopterin 3'-triphosphate + 3 H2O <=> 7,8-Dihydroneopterin + 3 this compound (R04620, EC 3.1.3.1)
- 7,8-Dihydroneopterin + this compound <=> Dihydroneopterin phosphate + H2O (R04621, EC 3.6.1.-)
- ATP + Detyrosinated alpha-tubulin + L-Tyrosine <=> alpha-Tubulin + ADP + this compound (R04730, EC 6.3.2.25)
- ATP + L-Selenomethionine + H2O <=> this compound + Diphosphate + Se-Adenosylselenomethionine (R04771, EC 2.5.1.6)
- beta-D-Fructose 1,6-bisphosphate + H2O <=> beta-D-Fructose 6-phosphate + this compound (R04780, EC 3.1.3.11)
- O-Phosphorylhomoserine + L-Selenocysteine <=> L-Selenocystathionine + this compound (R04944, EC 2.5.1.48)
- ATP + Undecaprenyl-diphospho-N-acetylmuramoyl-(N-acetylglucosamine)-L-alanyl-gamma-D-glutamyl-L-lysyl-D-alanyl-D-alanine + Ammonia <=> ADP + this compound + Undecaprenyl-diphospho-N-acetylmuramoyl-(N-acetylglucosamine)-L-alanyl-D-isoglutaminyl-L-lysyl-D-alanyl-D-alanine (R05030, EC 6.3.5.13)
- O-Phospho-4-hydroxy-L-threonine + H2O <=> 4-Hydroxy-L-threonine + this compound (R05086, EC 4.2.3.1)
- 16 ATP + Nitrogen + 8 Reduced ferredoxin + 8 H+ + 16 H2O <=> 16 this compound + 16 ADP + 8 Oxidized ferredoxin + 2 Ammonia + Hydrogen (R05185, EC 1.18.6.1)
- 16 ATP + Nitrogen + 4 Reduced flavodoxin + 16 H2O <=> 16 this compound + 16 ADP + 4 Oxidized flavodoxin + 2 Ammonia + Hydrogen (R05186, EC 1.19.6.1)
- n-1 ATP + (6R)-10-Formyltetrahydropteroyldiglutamate + n-1 L-Glutamate <=> n-1 ADP + n-1 this compound + 10-Formyltetrahydrofolylpolyglutamate (R05197, EC 6.3.2.17)
- Hydrogenobyrinate + 2 L-Glutamine + 2 ATP + 2 H2O <=> Hydrogenobyrinate a,c diamide + 2 this compound + 2 L-Glutamate + 2 ADP (R05224, EC 6.3.5.9)
- Adenosyl cobyrinate a,c diamide + 4 L-Glutamine + 4 ATP + 4 H2O <=> Adenosyl cobyrinate hexaamide + 4 L-Glutamate + 4 this compound + 4 ADP (R05225, EC 6.3.5.10)
- Hydrogenobyrinate a,c diamide + Cobalt ion + ATP + H2O <=> Cob(II)yrinate a,c diamide + this compound + ADP + H+ (R05227, EC 6.6.1.2)
- Deacetylcephalosporin C + Carbamoyl phosphate <=> O-Carbamoyl-deacetylcephalosporin C + this compound (R05230, EC 2.1.3.7)
- Lacto-N-biose + this compound <=> alpha-D-Galactose 1-phosphate + N-Acetyl-D-glucosamine (R05326, EC 2.4.1.211)
- 2 ATP + Acetophenone + HCO3- + H2O + H+ <=> 2 ADP + 2 this compound + 3-Oxo-3-phenylpropanoate (R05453, EC 6.4.1.8)
- D-Glyceraldehyde 3-phosphate + L-Arginine <=> L-N2-(2-Carboxyethyl)arginine + this compound (R05465, EC 2.5.1.66)
- Acetylene + Reduced ferredoxin + 2 H+ + ATP + H2O <=> Ethylene + Oxidized ferredoxin + ADP + this compound (R05496, EC 1.18.6.1)
- D-Glucose 1-phosphate + Nucleoside triphosphate + Amino group donor + Activated methyl group <=> NDP-N-methyl-L-glucosamine + this compound (R05512)
- Phenolic phosphate + CO2 + H2O <=> 4-Hydroxybenzoate + this compound (R05603, EC 4.1.1.123, 6.4.1.-)
- Phenol + ATP + H2O <=> Phenolic phosphate + AMP + this compound (R05625, EC 2.7.1.238, 2.7.9.-)
- di-trans,poly-cis-Undecaprenyl diphosphate + H2O <=> di-trans,poly-cis-Undecaprenyl phosphate + this compound (R05627, EC 3.6.1.27)
- D-glycero-beta-D-manno-Heptose 1,7-bisphosphate + H2O <=> D-glycero-beta-D-manno-Heptose 1-phosphate + this compound (R05647, EC 3.1.3.82)
- Sulfoacetaldehyde + this compound <=> Acetyl phosphate + Sulfite (R05651, EC 2.3.3.15)
- Acetone + HCO3- + 2 ATP + 3 H2O <=> Acetoacetate + 2 AMP + 4 this compound (R05735, EC 6.4.1.6)
- Phosphonic acid + NAD+ + H2O <=> this compound + NADH + H+ (R05746, EC 1.20.1.1)
- alpha,alpha'-Trehalose 6-phosphate + this compound <=> D-Glucose 6-phosphate + beta-D-Glucose 1-phosphate (R05767, EC 2.4.1.216)
- Diphospho-myo-inositol polyphosphate + H2O <=> myo-Inositol polyphosphate + this compound (R05777, EC 3.6.1.52)
- 5-PP-InsP5 + H2O <=> Phytic acid + this compound (R05779, EC 3.6.1.52)
- (2R)-O-Phospho-3-sulfolactate + H2O <=> (2R)-3-Sulfolactate + this compound (R05789, EC 3.1.3.71)
- 2-(alpha-D-Mannosyl)-3-phosphoglycerate + H2O <=> 2-O-(alpha-D-Mannosyl)-D-glycerate + this compound (R05790, EC 3.1.3.70)
- 2-(alpha-D-Glucosyl)-sn-glycerol 3-phosphate + H2O <=> 2-O-(alpha-D-Glucopyranosyl)glycerol + this compound (R05791, EC 3.1.3.69)
- Cobyrinate + 2 L-Glutamine + 2 ATP + 2 H2O <=> Cob(II)yrinate a,c diamide + 2 L-Glutamate + 2 ADP + 2 this compound (R05815, EC 6.3.5.11)
- 3-Amino-2-oxopropyl phosphate + 1-Deoxy-D-xylulose 5-phosphate <=> Pyridoxine phosphate + this compound + 2 H2O (R05838, EC 2.6.99.2)
- 1,3-beta-D-Glucan(n) + this compound <=> 1,3-beta-D-Glucan(n-1) + D-Glucose 1-phosphate (R06018, EC 2.4.1.30, 2.4.1.97)
- 1,4-beta-D-Glucan(n) + this compound <=> 1,4-beta-D-Glucan(n-1) + D-Glucose 1-phosphate (R06022, EC 2.4.1.49)
- Sucrose + this compound <=> D-Fructose + D-Glucose 1-phosphate (R06034, EC 2.4.1.7)
- Maltose + this compound <=> D-Glucose + beta-D-Glucose 1-phosphate (R06040, EC 2.4.1.8)
- Trehalose 6-phosphate + this compound <=> D-Glucose 6-phosphate + beta-D-Glucose 1-phosphate (R06044, EC 2.4.1.216)
- 1,4-alpha-D-Glucan(n) + this compound <=> 1,4-alpha-D-Glucan(n-1) + D-Glucose 1-phosphate (R06050, EC 2.4.1.1)
- Trehalose + this compound <=> D-Glucose + beta-D-Glucose 1-phosphate (R06053, EC 2.4.1.64)
- Cellobiose + this compound <=> D-Glucose 1-phosphate + D-Glucose (R06056, EC 2.4.1.20)
- Lacto-N-biose + this compound <=> alpha-D-Galactose 1-phosphate + N-Acetyl-D-glucosamine (R06057, EC 2.4.1.211)
- Laminaribiose + this compound <=> D-Glucose + D-Glucose 1-phosphate (R06058, EC 2.4.1.31)
- 2 D-Glucose 1-phosphate <=> Maltose + 2 this compound (R06061, EC 2.4.1.139)
- Starch + this compound <=> 1,4-alpha-D-Glucan + D-Glucose 1-phosphate (R06185, EC 2.4.1.1)
- Sucrose 6'-phosphate + H2O <=> Sucrose + this compound (R06211, EC 3.1.3.24)

This compound is Orthophosphate.
KEGG compound C00009
Also called: Phosphate; Phosphoric acid; Orthophosphoric acid
